Regulatory module: Module M18: protein transport
Species: Bacillus subtilis subsp. subtilis str. 168
Database: Abasy Atlas
Enriched processes: protein transport (GO:0015031, q = 4.6e-02); protein insertion into membrane (GO:0051205, q = 8.5e-03)
Method: natural decomposition of the regulatory network into locally independent modules

Genes:
- mifM
- misCB
